Automatic matches of the figure's words to Drosophila melanogaster gene names (unchecked): imd, Dd, ded, Dredd, AttA

Caption: IMD and dSTING are independent activators of the NF-κB-like transcription factor Relish. The IMD pathway is activated when peptidoglycan (PGL) from bacteria are recognized by transmembrane PGRP-LC, while the dSTING pathway is activated when double-stranded RNA (dsRNA) from viruses are recognized by the cytoplasmic cGLR sleading to production of cyclic dinucleotides (CDNs). Both IMD and dSTING recruit the adapter molecule dFADD in complex with the Caspase-8 homologue DREDD, an interaction mediated by the death eff ector domain (DED) of both proteins. This allows the caspase domain (CASP) of DREDD to cleave Relish at the residue D545 thereby removing the inhibitory ankyrin repeat domain (ANK). Subsequently, the Rel homology domain (RHD) of Relish translocates to the nucleus to induce immune signaling. The interaction between dFADD and IMD is mediated by the death domain (DD) in both proteins, while the interaction between dFADD and dSTING are mediated by non-canonical interactions between the DD of dFADD and the oligomerized form of dSTING. Moveover, the dTAK1/dTAB2 complex is essential for IMD but not dSTING signaling
Paper: FADD is recruited to activated STING oligomers to initiate caspase-mediated NF-κB activation in Drosophila melanogaster. Kasper Grønbjerg Winther, et al. EMBO J. 2026 May;45(9). PMC13144350, F6
Pathway figure: IMD and cGLR-dSTING pathways
